Curated chemical-gene interactions, Comparative Toxicogenomics Database
Organism: organism not stated

Interactions in context:
- CYP2E1 protein results in increased metabolism of the compound (PMID 23438451)
- [CYP2E1 protein results in increased metabolism of the compound] which results in increased expression of LEP protein (PMID 23438451)

Compound: bromodichloromethane (MeSH C025191)
